An enzyme

## Reaction
(1) S-adenosyl-L-methionine + 8,12-diethyl-3-vinylbacteriochlorophyllide d = S-adenosyl-L-homocysteine + 12-ethyl-8-propyl-3-vinylbacteriochlorophyllide d
(2) S-adenosyl-L-methionine + 12-ethyl-8-propyl-3-vinylbacteriochlorophyllide d = S-adenosyl-L-homocysteine + 12-ethyl-8-isobutyl-3-vinylbacteriochlorophyllide d

## Reactions in KEGG
8,12-Diethyl-3-vinylbacteriochlorophyllide d + S-Adenosyl-L-methionine <=> 12-Ethyl-8-propyl-3-vinylbacteriochlorophyllide d + S-Adenosyl-L-homocysteine (R11508)
12-Ethyl-8-propyl-3-vinylbacteriochlorophyllide d + S-Adenosyl-L-methionine <=> 12-Ethyl-8-isobutyl-3-vinylbacteriochlorophyllide d + S-Adenosyl-L-homocysteine (R11509)

## Substrates
S-adenosyl-L-methionine; 8,12-diethyl-3-vinylbacteriochlorophyllide d; 12-ethyl-8-propyl-3-vinylbacteriochlorophyllide d

## Products
S-adenosyl-L-homocysteine; 12-ethyl-8-propyl-3-vinylbacteriochlorophyllide d; 12-ethyl-8-isobutyl-3-vinylbacteriochlorophyllide d

## Pathways
Porphyrin metabolism (map00860)
Biosynthesis of secondary metabolites (map01110)

Name of this enzyme: bacteriochlorophyllide d C-82-methyltransferase
EC 2.1.1.332
Class: Transferases > Transferring one-carbon groups > Methyltransferases
Systematic name: S-adenosyl-L-methionine:8,12-diethyl-3-vinylbacteriochlorophyllide-d C-82-methyltransferase
Also called: bchQ (gene name)

## Comment
This enzyme, found in green sulfur bacteria (Chlorobiaceae) and green flimentous bacteria (Chloroflexaceae), is a radical S-adenosyl-L-methionine (AdoMet) enzyme and contains a [4Fe-4S] cluster. It adds one or two methyl groups at the C-82 position of bacteriochlorophylls of the c, d, and e types. These methylations play a role in fine-tuning the structural arrangement of the bacteriochlorophyll aggregates in chlorosomes and therefore directly influence chlorosomal absorption properties.

## Orthologs
bacteriochlorophyllide d C-8(2)-methyltransferase (bchQ, K13601)

## History
EC 2.1.1.332 created 2016

## References
Gomez Maqueo Chew A et al. Bacteriochlorophyllide c C-8(2) and C-12(1) methyltransferases are essential for adaptation to low light in Chlorobaculum tepidum. J Bacteriol 189:6176-84 (2007) PMID:17586634
